Relations of Homo sapiens ALKBH1 in Comparative Toxicogenomics Database, through Pathway Commons
Pathway Commons computed the links between genes from records about chemicals. Many just mean that two genes share a chemical or a treatment in the cited papers.

ALKBH1 is affected by CGP 52608 [PMID 28238834]; N(alpha)-methyl-L-tryptophan [PMID 31054353]; Resveratrol [PMID 23557933]; Salinomycin [PMID 19682730]; Vitamin E [PMID 19244175]; acrylamide [PMID 32763439]; aflatoxin B1 [PMID 27153756]; all-trans-retinoic acid [PMID 33167477]; aristolochic acid A [PMID 33212167]; copper(II) sulfate [PMID 19549813]; cylindrospermopsin [PMID 24921660]; deoxynivalenol [PMID 31863870]; dicrotophos [PMID 28302478]; doxorubicin [PMID 29803840]; methotrexate [PMID 24449571]; methyl methanesulfonate [PMID 23649840, 26011545].
ALKBH1 is in a complex with RORA.